(2E,6E,10E)-geranylgeranyl diphosphate + H2O = (2E,6E,10E)-geranylgeranyl phosphate + phosphate + H(+)
Rhea reaction RHEA:68008

Left side:
- (2E,6E,10E)-geranylgeranyl diphosphate [2-trans,6-trans,10-trans-geranylgeranyl diphosphate(3−)]: CHEBI:58756; formula C20H33O7P2, charge -3; SMILES CC(C)=CCC/C(C)=C/CC/C(C)=C/CC/C(C)=C/COP(=O)([O-])OP(=O)([O-])[O-]
- H2O [water]: CHEBI:15377; formula H2O, charge 0; SMILES O
Right side:
- (2E,6E,10E)-geranylgeranyl phosphate [(2E,6E,10E)-geranylgeranyl phosphate(2−)]: CHEBI:144936; formula C20H33O4P, charge -2; SMILES CC(C)=CCC/C(C)=C/CC/C(C)=C/CC/C(C)=C/COP(=O)([O-])[O-]
- phosphate [hydrogenphosphate]: CHEBI:43474; formula HO4P, charge -2; SMILES O=P([O-])([O-])O
- H(+) [hydron]: CHEBI:15378; formula H, charge 1; SMILES [H+]
Reaction SMILES (left to right): CC(C)=CCC/C(C)=C/CC/C(C)=C/CC/C(C)=C/COP(=O)([O-])OP(=O)([O-])[O-].[H]O[H]>>CC(C)=CCC/C(C)=C/CC/C(C)=C/CC/C(C)=C/COP(=O)([O-])[O-].O=P([O-])([O-])O.[H+]
Status: approved, chemically balanced.

Enzymes curated in Swiss-Prot (9 proteins, 5 organisms):
- Homo sapiens (Human): NUDT18, 8-oxo-dGDP phosphatase NUDT18 (Q6ZVK8; physiological direction left-to-right; experimental; PMID:38944687); PLPP6, Polyisoprenoid diphosphate/phosphate phosphohydrolase PLPP6 (Q8IY26; physiological direction left-to-right; experimental; PMID:20110354)
- Bos taurus (Bovine): PLPP6, Polyisoprenoid diphosphate/phosphate phosphohydrolase PLPP6 (Q58DI5; physiological direction left-to-right; by similarity)
- Danio rerio (Zebrafish) (Brachydanio rerio): nudt18, 8-oxo-dGDP phosphatase NUDT18 (Q568Q0; physiological direction left-to-right; by similarity); plpp6, Polyisoprenoid diphosphate/phosphate phosphohydrolase PLPP6 (Q5TZ07; physiological direction left-to-right; by similarity)
- Mus musculus (Mouse): Nudt18, 8-oxo-dGDP phosphatase NUDT18 (Q3U2V3; physiological direction left-to-right; by similarity); Plpp6, Polyisoprenoid diphosphate/phosphate phosphohydrolase PLPP6 (Q9D4F2; physiological direction left-to-right; by similarity)
- Rattus norvegicus (Rat): Nudt18, 8-oxo-dGDP phosphatase NUDT18 (Q641Y7; physiological direction left-to-right; by similarity); Plpp6, Polyisoprenoid diphosphate/phosphate phosphohydrolase PLPP6 (Q66H88; physiological direction left-to-right; by similarity)

Literature: PMID:38944687, PMID:20110354
